Meltf (MGI:MGI:1353421)
GO-CAM causal activity model. Organism: Mus musculus.

Annotated activities:
- Meltf acts causally upstream of or within not intracellular iron ion homeostasis [mutant phenotype: PMID 16291590]